IL5RA (Homo sapiens): relations recorded in Comparative Toxicogenomics Database
This database curates links between chemicals and genes. Its gene-to-gene pairs are inferred by rule, often only because both genes are linked to the same chemical, so the cited papers may not show a direct effect.

IL5RA has its expression controlled by IL3; IL5.
IL5RA is affected by Dithiothreitol [PMID 7957178]; all-trans-retinoic acid [PMID 7579340, 10224351, 11306982, 11884474]; atrazine [PMID 18585445]; benzo[a]pyrene [PMID 27901495]; bisphenol A [PMID 31601247]; corticosteroid hormone [PMID 10224351]; dexamethasone [PMID 14739603]; fulvestrant [PMID 31601247]; ozone [PMID 35430440]; phorbol 13-acetate 12-myristate [PMID 8049355]; sodium arsenite [PMID 12760830]; thiazoles [PMID 7957178].
IL5RA is in a complex with IL5 [PMID 14564341, 15561601].